Reaction: Phosphatidylglycerol (1-(11Z)-octadecenoyl,2-hexadecanoyl, 18:1(11Z)/16:0) (MNXM146304) + phosphate (MNXM9) = Phosphatidylglycerophosphate (1-(11Z)-octadecenoyl,2-hexadecanoyl, 18:1(11Z)/16:0) (MNXM146610) + H2O (WATER)
Not balanced or not checked.

The same reaction in each source database:
- BiGG: 2 H+ + Phosphate + Phosphatidylglycerol (1-(11Z)-octadecenoyl,2-hexadecanoyl, 18:1(11Z)/16:0) = H2O H2O + Phosphatidylglycerophosphate (1-(11Z)-octadecenoyl,2-hexadecanoyl, 18:1(11Z)/16:0)
- BiGG: 2 H+ + Phosphatidylglycerol (1-(11Z)-octadecenoyl,2-hexadecanoyl, 18:1(11Z)/16:0) + Phosphate = H2O H2O + Phosphatidylglycerophosphate (1-(11Z)-octadecenoyl,2-hexadecanoyl, 18:1(11Z)/16:0)
- ModelSEED: H2O + Phosphatidylglycerophosphate (1-(11Z)-octadecenoyl,2-hexadecanoyl, 18:1(11Z)/16:0) = Phosphate + 2 H+ + Phosphatidylglycerol (1-(11Z)-octadecenoyl,2-hexadecanoyl, 18:1(11Z)/16:0)

Names: Phosphatidylglycerol phosphate phosphatase (18:1(11Z)/16:0); Phosphatidylglycerol phosphate phosphatase (18:1(11Z)/16:0), chloroplast; phosphatidylglycerol phosphate phosphatase (18:1(11Z)/16:0); R_PGPP18111Z160; phosphatidylglycerol phosphate phosphatase (18:1(11Z)/16:0), chloroplast; R_PGPP18111Z160h

Source identifiers: BiGG PGPP18111Z160, BiGG PGPP18111Z160h, ModelSEED rxn35173, ModelSEED rxn35174
MetaNetX MNXR102568
